Subunit: Q8TCD0
Organism: Homo sapiens

Complexes listed under this subunit:
- Q8TCD0, S6BAM6 [PDB; PDB:4nug]
- Q8TCD0 x2, S6B291 x2 [PDB; PDB:5vqm]
- CD22 x4, Q8TCD0 x4, S6B291 x4 [PDB; PDB:5vl3]
- Q6N089 x2, Q8TCD0 x2 [PDB; PDB:5xrq, PDB:5vkk, PDB:3mnv, PDB:4nuj]